Lead to SOD/Cat-mediated ROS neutralization
KEGG network element N01391, Homo sapiens
Type: Env factor

Definition:
Pb -| CAT

Steps:
(1) Pb (Lead) inhibits CAT.

Perturbants:
C06696 (Pb)  Lead

Genes:
CAT; catalase (GeneID 847)

Network maps:
Antioxidant system (cancer) (nt06253)

Pathways:
Chemical carcinogenesis - reactive oxygen species (hsa05208)

Diseases:
Gastric cancer (H00018)

References:
Lee JC et al. Oxidative stress and metal carcinogenesis. Free Radic Biol Med 53:742-57 (2012) doi:10.1016/j.freeradbiomed.2012.06.002
El-Sayed IH et al. Prominent free radicals scavenging activity of tannic acid in lead-induced oxidative stress in experimental mice. Toxicol Ind Health 22:157-63 (2006) doi:10.1191/0748233706th256oa
Gurer H and Ercal N. Can antioxidants be beneficial in the treatment of lead poisoning? Free Radic Biol Med 29:927-45 (2000) doi:10.1016/s0891-5849(00)00413-5
Zhao Q et al. Potential health risks of heavy metals in cultivated topsoil and grain, including correlations with human primary liver, lung and gastric cancer, in Anhui province, Eastern China. Sci Total Environ 470-471:340-7 (2014) doi:10.1016/j.scitotenv.2013.09.086
Yuan W et al. Advances in Understanding How Heavy Metal Pollution Triggers Gastric Cancer. Biomed Res Int 2016:7825432 (2016) doi:10.1155/2016/7825432
